Automatic matches of the figure's words to Homo sapiens gene names (unchecked): PSD, SRC, RHOA

Caption: Defects in physiologically driven actin signaling at hippocampal synapses in Fmr1-KO mice. Observed impairments and their hypothesized causes are represented in a summary diagram of events involved in the production of stable LTP. Three classes of postsynaptic receptors (-Rs) are engaged by theta bursts, two of which drive cytoskeletal modifications. Bound neurotransmitter receptors (glutamate-Rs) initiate events that promote the full activation of these two groups. The modifier-Rs stimulate RhoA, presumably via multiple GTPase-regulatory factors (GRFs), which then initiate a pathway that goes through multiple effectors to trigger actin filament assembly. The modifier-R for BDNF (i.e., TrkB) also facilitates Rac>PAK signaling, which drives unknown effectors to stabilize the newly formed filaments. Adhesion-Rs belonging to the β1 integrin family also drive the RhoA assembly cascade and are assumed from the literature to have potent effects on the Rac, stabilization pathway. Past studies showed that the RhoA-initiated sequence is intact in Fmr1-KO slices; the present findings indicate that physiological activation of Rac and PAK is impaired (slashed lines) in the mutants, and that this is accompanied by a loss of rapid stabilization of both newly formed actin filaments and LTP. Given the results for RhoA, cofilin, and actin polymerization, the defect is not likely to reside in the membrane receptors or their activation. The proposed alternatives are (1) a flaw in the steps leading from the receptors to Rac (dashed arrows) and/or (2) defects in Rac-specific GRFs engaged by the membrane Rs (black ovals). The schematic includes a group of intact Rac-specific GRFs that are not linked to the membrane Rs: these are suggested by the observation that baseline levels of activated Rac and PAK appear normal in Fmr1-KO slices. Finally, myosin IIb is included in the schematic because its regulatory kinase is a target of PAK; disruption of this linkage in the mutants could lead to impaired myosin motor responses to afferent activity, and thus to the abnormalities in PAK distribution described here.
Paper: Physiological Activation of Synaptic Rac>PAK (p-21 Activated Kinase) Signaling Is Defective in a Mouse Model of Fragile X Syndrome. Lulu Y. Chen, et al. J Neurosci. 2010 Aug 18;30(33):10977-10984. PMC2929244, F6
Pathway figure: Defects in physiologically driven actin signaling at hippocampal synapses in Fmr1-KO mice
